Possible Homo sapiens genes, matched automatically to the figure's text: NHS, DCC, C1S, C2, C3, CS

Caption: Schematic representation of polyamidoamine dendrimer-based gene delivery vectors. (a) Schematic illustration of the synthesis of dendrimer/RGD conjugates (pathway A + B) and of the indirect estimation of the number of pyridyldithiol (PDP) units per dendrimer by spectrophotometry (pathway A + C). Reproduced with permission from ref.,[] Copyright 2011, American Chemical Society. (b) Strategy of synthesis followed in dendrimer surface functionalization with alkyl chains (activation of the fatty acid + conjugation reaction). Reproduced with permission from ref.,[] Copyright 2010, Elsevier. (c) The two-step reaction for the synthesis of peptide-functionalized G5 PAMAM dendrimers (pathway A + B), and for indirect estimation of the number of peptide units by spectrophotometry (pathway A + C). Reproduced with permission from ref.,[] Copyright 2010, American Chemical Society
Paper: Dendrimers in drug delivery and targeting: Drug-dendrimer interactions and toxicity issues. Kanika Madaan, et al. J Pharm Bioallied Sci. 2014 Jul-Sep;6(3):139-150. PMC4097927, F4
Pathway figure: Polyamidoamine dendrimer-based gene delivery vectors
